LINC01341 (Homo sapiens): relations recorded in Comparative Toxicogenomics Database

LINC01341 is affected by 17beta-estradiol [PMID 31614463]; aristolochic acid A [PMID 33212167]; benzo[a]pyrene [PMID 26238291, 27901495]; benzo[e]pyrene [PMID 30157460]; cisplatin [PMID 27392435]; methapyrilene [PMID 30157460]; thapsigargin [PMID 22378314].